deregulation of cdk5 in alzheimers disease
Signed pathway graph from BioCarta. Organism: Homo sapiens.
Genes (5): CAPN1, CDK5, GSK3B, MAPT, PPP2R5D

P10 0-0 is released or formed from p35/CDK5
P25/CDK5 is a complex of Calpain1, p35/CDK5
P25/CDK5 activates or gives rise to (+) MAPT
P25/CDK5 promotes (+) apoptosis (process)
PPP2R5D activates or gives rise to (+) MAPT
Amyloid-beta/amyloid-beta receptor is a complex of amyloid-beta receptor, amyloid-beta 0-0
Amyloid-beta/amyloid-beta receptor activates or gives rise to (+) CAPN1; GSK3B
GSK3B activates or gives rise to (+) MAPT
cellular response to starvation activates or gives rise to (+) Ca2+
response to stress activates or gives rise to (+) Ca2+
response to toxin activates or gives rise to (+) Ca2+
Ca2+ activates or gives rise to (+) CAPN1
Ca2+ inhibits (-) MAPT
MAPT promotes (+) apoptosis (process)